Reaction: 3 hydroxy 5Z tetradecenyl CoA + diphosphate + AMP = 3 hydroxy 5Z tetradecenic acid + ATP + CoA
Not balanced or not checked.
Compounds:
- 3 hydroxy 5Z tetradecenyl CoA (MNXM1092469; biggM:R_3htd5coa)
- diphosphate (MNXM11; chebi:33019), HO7P2, charge -3, SMILES [H]OP(=O)([O-])OP(=O)([O-])[O-]
- AMP (MNXM728294; chebi:456215), C10H12N5O7P, charge -2, SMILES NC1=NC=NC2=C1N=CN2[C@@H]1O[C@H](COP(=O)([O-])[O-])[C@@H](O)[C@H]1O
- 3 hydroxy 5Z tetradecenic acid (MNXM1092470; biggM:R_3htd5e)
- ATP (MNXM3; chebi:30616), C10H12N5O13P3, charge -4, SMILES NC1=NC=NC2=C1N=CN2[C@@H]1O[C@H](COP(=O)([O-])OP(=O)([O-])OP(=O)([O-])[O-])[C@@H](O)[C@H]1O
- CoA (MNXM727276; chebi:57287), C21H32N7O16P3S, charge -4, SMILES CC(C)(COP(=O)([O-])OP(=O)([O-])OC[C@H]1O[C@@H](N2C=NC3=C2N=CN=C3N)[C@H](O)[C@@H]1OP(=O)([O-])[O-])[C@@H](O)C(=O)NCCC(=O)NCCS

The same reaction in each source database:
- BiGG: AMP C10H12N5O7P + Diphosphate + 3 hydroxy  5Z  tetradecenyl CoA = ATP C10H12N5O13P3 + Coenzyme A + 3 hydroxy  5Z  tetradecenic acid

Names: R 3 Hydroxyacid Acyl CoA Synthetase C141

Source identifiers: BiGG ACSPHAC141d5
MetaNetX MNXR154388
